MNXR119239: gamma-glutamylanilide hydrolase

Reaction: gamma-glutamylanilide diol + H2O = 1-aminocyclohexa-3,5-diene-1,2-diol + L-glutamate
Mass and charge balanced.
EC numbers: 3.5.1.123 (gamma-glutamylanilide hydrolase)

The same reaction in each source database:
- MetaCyc RXN-15250: gamma-glutamylanilide diol + H2O => 1-aminocyclohexa-3,5-diene-1,2-diol + L-glutamate
- ModelSEED rxn42760: H2O + N-glutamylanilide diol = L-Glutamate + 1-aminocyclohexa-3,5-diene-1,2-diol
